Complex: Protein farnesyltransferase complex
Organism: Rattus norvegicus
Complex Portal accession: CPX-2181
Also called: Fnta-Fntb heterodimer; Fnta-Fntb complex; FTase complex; farnesyl-diphosphate:protein-cysteine farnesyltransferase; CAAX farnesyltransferase complex
Assembly: Heterodimer.

Catalyzes the transfer of a 15-carbon lipid, the farnesyl moiety, from farnesyl pyrophosphate to a cysteine at the fourth position from the C-terminus of several proteins having the C-terminal sequence Cys-aliphatic-aliphatic-X (CaaX box). The hydrophobic farnesyl moiety aids membrane attachment of the target proteins which include many essential signal transduction proteins, including members of the Ras superfamily. Farnesylation is essential both for normal functioning of these proteins, and for the transforming activity of oncogenic mutants.

Properties: Consists of an alpha subunit is thought to participate in a stable complex with the substrate and a beta subunit that binds the peptide substrate and a zinc ion. A Mg2+ ion is also required for its activity.

Gene Ontology: protein farnesylation (GO:0018343); protein farnesyltransferase activity (GO:0004660); protein farnesyltransferase complex (GO:0005965)

Components:
1. Fntb (Protein farnesyltransferase subunit beta, UniProt Q02293), 1 copy
2. Fnta (Protein farnesyltransferase/geranylgeranyltransferase type-1 subunit alpha, UniProt Q04631), 1 copy

EC: 2.5.1.58
PDB structures: 1n94, 2zir, 2zis, 1ni1, 1n9a, 3e32, 1tn7, 1sa5, 2bed, 1n95, 3e33, 2r2l, 1tn8, 1jcr, 1ft1, 1ft2, 3e34, 3ksq, 1o1s, 1d8e, 3euv, 1nl4, 1o1r, 3pz4, 1kzo, 1o1t, 3ksl, 3dpy, 1x81, 3e30, 1jcs, 1o5m, 1d8d, 3eu5, 1qbq, 1sa4, 4gtq, 4gtr, 4gtm, 4gtp, 4gto, 1kzp, 1fpp
ChEMBL targets: CHEMBL2095197
Evidence: physical interaction evidence used in manual assertion (ECO:0000353); intact:EBI-602577